Organism: Homo sapiens

Complexes listed under this subunit:
HT_SC_Cluster287: [this subunit], ITSN2, EHD2 [Compleat]

Subunit: REPS2